Reaction: Propanoyl-CoA + Electron-transferring flavoprotein <-> Acryloyl-CoA + Reduced electron-transferring flavoprotein (SABIO-RK)